Pathway: heme O biosynthesis
Organism: Sulfolobus acidocaldarius (strain ATCC 33909 / DSM 639 / JCM 8929 / NBRC 15157 / NCIMB 11770)

Class: Porphyrin-containing compound metabolism

Sub-pathway: heme O from protoheme
Step 1 of 1: Protoheme IX farnesyltransferase, gene ctaB (Saci_1635), UniProt Q4J8E4, EC 2.5.1.141
  heme b + (2E,6E)-farnesyl diphosphate + H2O = Fe(II)-heme o + diphosphate [RHEA:28070]
  Location: Cell membrane; Multi-pass membrane protein
  Function: Converts heme B (protoheme IX) to heme O by substitution of the vinyl group on carbon 2 of heme B porphyrin ring with a hydroxyethyl farnesyl side group.
  Evidence for the pathway: by sequence model
